Pathway figure: An Immunological Perspective on Neonatal Sepsis
Paper: An Immunological Perspective on Neonatal Sepsis. Bernard Kan, et al. Trends Mol Med. ;22(4):290-302. PMC5104533, F2
Candidate Homo sapiens genes, from OCR of the figure and alias matching: REST, ACY1, STAT6, IL1B
Candidate Mus musculus genes, from OCR of the figure and alias matching: Rest, Acy1, Stat6, Hif1a

Caption: Resting immune cells, such as monocytes or T cells primarily produce energy (ATP) from breaking down glucose into pyruvate, and through mitochondrial oxidative phosphorylation. The activation of pattern recognition receptors (PRRs) by microbes leads to the activation of the master transcription regulator NF-κB, which in turn results in inflammatory cytokine gene expression and production (e.g. IL-1β, TNF-α). Concurrently, cells also undergo a metabolic shift to aerobic glycolysis (a phenomenon also known as the Warburg effect), where energy production occurring through glycolysis breaks down glucose into succinate. Although less energy is produced for each glucose molecule, this pathway does provide large quantities of anabolic substrates necessary to feed into the high gene transcriptional activity occurring during immune activation. Succinate and NF-κB also stabilize the transcription factor HIF-1α, resulting in further upregulation of inflammatory cytokine gene expression. The shift away from oxidative phosphorylation also allows these cells to produce reactive oxygen species (ROS) more efficiently. By contrast, anti-inflammatory signaling (via STAT6) causes an increase in fatty acid uptake, mitochondrial biogenesis, and increased mitochondrial function. This metabolic shift towards fatty acid oxidation leads to upregulation of anti-inflammatory cytokines (e.g., IL-10, TGF-β) and pro-resolving lipid mediators such as resolvins and protectins.
